Text mining of the figure suggests these Homo sapiens genes: IL4, APC, CD4

Caption: Overexpression of IL-6 and its potential negative consequences on the viral immune response. Current scientific evidence supports different scenarios where imbalance on the IL-6 production after viral infection can affect viral clearance, promoting viral persistence and chronic infections. (A) IL-6 might favor Th2 polarization by stimulating STAT3 pathway, and consequently increasing the production of IL-4, and the suppressor of cytokine signaling one protein (SOCS-1). SOCS-1 affects STAT 1 phosphorylation, impairing IFNγ production by decreasing IFNγ self-loop stimulation. (B) IL-6 might impair cytolysis by inducing the production of SOCS-3, affecting phosphorylation of STAT 4, and consequently impairing IFNγ production, an essential IFN type II interferon molecule to promote CD8 and NK cells activation. (C) IL-6 might promote infected cell survival by inducing apoptosis. Overexpression of this cytokine increments Th17 polarization, increasing IL-17 production in the cellular environment. IL-17 pathway induce the production of the anti-apoptotic B-cell lymphoma 2 (Bcl-2) and B-cell lymphoma extra-large (Bcl-xL) proteins, which prevent mitochondrion to produce the cytochrome complex protein (Cyt-c) after stimulation by the pro-apoptotic molecule protease Granzyme B, impairing the production of active apoptotic caspase molecules. An additional scenario includes the production of the programmed death ligand 1 protein (PD-L1) by the concerted action of IFN type I and IL-6. Matching between PD-L1 and programed death protein 1 (PD-1) switches off apoptosis mediated by CD8 T cells.
Paper: The Role of Interleukin 6 During Viral Infections. Lauro Velazquez-Salinas, et al. Front Microbiol. 2019;10:1057. PMC6524401, F1
Pathway figure: Overexpression of IL-6 and its potential negative consequences on the viral immune response
